# 4-Vinylcyclohexene
KEGG compound C19310
Also called: 4-Vinyl-1-cyclohexene

## Properties
- Formula: C8H12
- Exact mass: 108.0939
- Mol weight: 108.18

## Cross-references
- CAS: 100-40-3
- PubChem: 124489982
- ChEBI: 82377
